RAS signaling to the PI3K pathway
RAS Interaction with PI3K. Esther Castellano, et al. Genes Cancer. 2011 Mar;2(3):261-274. PMC3128635, F1

Text mining of the figure suggests these Homo sapiens genes: GRB2, PTEN, PDK1, IRS1, MTOR, RICTOR, TSC2, BAD
